MNXR202331: reaction in the MetaNetX namespace

Reaction: 10-oxo-(12Z)-octadecenoate (MNXM33063) = 10-oxo-(11E)-octadecenoate (MNXM815379)
Mass and charge balanced.
Compounds:
- 10-oxo-(12Z)-octadecenoate (MNXM33063; chebi:194435), C18H31O3, charge -1, SMILES CCCCC/C=C\CC(=O)CCCCCCCCC(=O)[O-]
- 10-oxo-(11E)-octadecenoate (MNXM815379; chebi:194436), C18H31O3, charge -1, SMILES CCCCCC/C=C/C(=O)CCCCCCCCC(=O)[O-]

The same reaction in each source database:
- Rhea 75735: 10-oxo-(12Z)-octadecenoate = 10-oxo-(11E)-octadecenoate
